Enkd1 (MGI:MGI:2142593)
GO-CAM causal activity model. Organism: Mus musculus.

Annotated activities:
- Enkd1 has no recorded molecular function [no data found: GO_REF:0000015]
- Enkd1 has no recorded biological process [no data found: GO_REF:0000015]
Other statements:
- Enkd1 (located in ciliary base (part of 9+0 non-motile cilium)) [direct assay: PMID 29257953]